# CD34 antigen
KEGG ortholog K06474
Symbol: CD34

## Pathways
* Cell adhesion molecules (map04514)
* Hematopoietic cell lineage (map04640)

## Functional classification
* KEGG Orthology (KO) > Brite Hierarchies > Protein families: signaling and cellular processes > CD molecules
* CD molecules > Proteins

## Genes in model organisms
* Homo sapiens (human): CD34
* Mus musculus (house mouse): Cd34
* Rattus norvegicus (rat): Cd34
* Danio rerio (zebrafish): si:ch211-286o17.1

## References
* Simmons DL et al. Molecular cloning of a cDNA encoding CD34, a sialomucin of human hematopoietic stem cells. J Immunol 148:267-71 (1992) PMID:1370171
* Ohnishi H et al. Regulation of cell shape and adhesion by CD34. Cell Adh Migr 7:426-33 (2013) doi:10.4161/cam.25957
